# Acifluorfen
KEGG compound C22041
Also called: 5-[2-Chloro-4-(trifluoromethyl)phenoxy]-2-nitrobenzoic acid

Properties
  Formula: C14H7ClF3NO5
  Exact mass: 360.9965
  Mol weight: 361.6573

Classification
  Pesticides > Pesticides > Herbicides > Diphenyl ether herbicide

Cross-references
  CAS: 50594-66-6
  PubChem: 384585101
  ChEBI: 73172
  PDB-CCD: ACJ[PDBj]
